A KEGG ortholog group

Diseases
Primary ciliary dyskinesia (H00564)

Functional classification
KEGG Orthology (KO) > Brite Hierarchies > Protein families: signaling and cellular processes > Cilium and associated proteins
Cilium and associated proteins > Motile cilia and associated proteins > ODA docking complex

The ortholog described above: outer dynein arm-docking complex subunit 4
KEGG ortholog K24254
Symbol: ODAD4, TTC25

Genes in model organisms
Homo sapiens (human): ODAD4
Mus musculus (house mouse): Odad4
Drosophila melanogaster (fruit fly): wa-cup, r-cup, CG13502, CG15128, CG7634
Rattus norvegicus (rat): Odad4
Danio rerio (zebrafish): odad4

References
Xu Y et al. Characterization of tetratricopeptide repeat-containing proteins critical for cilia formation and function. PLoS One 10:e0124378 (2015) doi:10.1371/journal.pone.0124378
